CSNK1G1 (casein kinase 1, gamma 1)
Signalling relations curated in SPIKE. Organism: Homo sapiens.

Member of: CK1 (family); CSNK1 (family)